dichlobanil
Mus musculus, Comparative Toxicogenomics Database, MeSH C055869

Dichlobanil results in increased expression of protein:
- Il6 (PMID 23921153)

Interactions in context:
- CYP2A5 protein results in increased metabolism of dichlobanil (PMID 20840855)
- Dexamethasone inhibits the reaction [dichlobanil results in increased expression of IL6 protein] (PMID 23921153)
- POR protein results in decreased susceptibility to dichlobanil (PMID 20840855)
